Curated chemical-gene interactions, Comparative Toxicogenomics Database
Organism: organism not stated

The compound analog results in decreased activity of protein:
- TYR (PMID 20476840)

Compound: kojic acid (MeSH C011890)
